RHEA:69444: (2E,6E)-farnesyl diphosphate = alpha-cadinene + diphosphate

Participants:
- (2E,6E)-farnesyl diphosphate [2-trans,6-trans-farnesyl diphosphate(3−)]: CHEBI:175763; formula C15H25O7P2, charge -3; SMILES CC(C)=CCC/C(C)=C/CC/C(C)=C/COP(=O)([O-])OP(=O)([O-])[O-]
- alpha-cadinene [α-cadinene]: CHEBI:80749; formula C15H24, charge 0; SMILES CC1=C[C@@H]2[C@@H](CC1)C(C)=CC[C@H]2C(C)C
- diphosphate [diphosphate(3−)]: CHEBI:33019; formula HO7P2, charge -3; SMILES O=P([O-])([O-])OP(=O)([O-])O
Reaction SMILES (left to right): CC(C)=CCC/C(C)=C/CC/C(C)=C/COP(=O)([O-])OP(=O)([O-])[O-]>>[H][C@@]12CCC(C)=C[C@@]1([H])[C@H](C(C)C)CC=C2C.O=P([O-])([O-])OP(=O)([O-])O
Status: approved, chemically balanced.
Cross-references: MetaCyc RXN-8589

Enzymes curated in Swiss-Prot (1 proteins, 1 organisms):
- Piper nigrum (Black pepper): TPS2, Terpene synthase 2 (A0A1V0E4A6; physiological direction left-to-right; experimental; PMID:29248443)

Literature: PMID:29248443
